MirhakkakSchaeuble2021 - a Candida albicans genome-scale metabolic model reconstruction (BioModels MODEL2110210002): Reactions with no subsystem (part 7 of 17)
Organism: Candida albicans
3082 reactions and 770 genes.

- acetyl-CoA + L-glutamate -> CoA + N-acetyl-L-glutamate in the cytosol. r0761YCM606R00259, encoded by ECM42 [CAALFM_C702150CA] or ARG2 [CAALFM_C105020CA].
- ATP + N-acetyl-L-glutamate -> ADP + N-acetyl-L-gamma-glutamyl phosphate in the cytosol. r0115YCM606R02649, encoded by ARG5,6 [CAALFM_C109290CA].
- NADPH + N-acetyl-L-gamma-glutamyl phosphate -> NADP(+) + phosphate + N-acetyl-L-glutamate 5-semialdehyde in the cytosol. r0759YCM606R03443, encoded by ARG5,6 [CAALFM_C109290CA].
- NADPH + trans-2,3-didehydroacyl-CoA <-> B00002 + NADP(+) + long-chain acyl-CoAs in the cytosol. very-long-chain acyl-CoA:NADP+ oxidoreductase, encoded by CAALFM_C101050CA.
- 10 B00002 + 15 H2O + palmitoyl-CoA + 4 Diacylglycerol -> CoA + 6 Triacylglycerol in the cytosol. ry230YCM606, no gene assigned.
- 6 Triacylglycerol -> 10 B00002 + 14 H2O + 4 Diacylglycerol + palmitate in the cytosol. ry1126YCM606, encoded by CAALFM_C302880WA or DTD2 [CAALFM_C303010CA] or CAALFM_C201920CA or LIP10 [CAALFM_C109590CA] or LIP7 [CAALFM_CR09220CA] or LIP5 [CAALFM_C702830CA] or LIP8 [CAALFM_C703300CA] or LIP9 [CAALFM_C702880CA] or LIP4 [CAALFM_C604490WA] or LIP6 [CAALFM_C109600CA] or ATG15 [CAALFM_C601740CA] or RBR2 [CAALFM_CR04420CA].
- B00002 + H2O + long-chain acyl-CoAs -> CoA + Higher fatty acid in the cytosol. long-chain fatty-acyl-CoA hydrolase, no gene assigned.
- 3 B00002 + 2 H2O + 3 Diacylglycerol + long-chain acyl-CoAs -> CoA + 3 Triacylglycerol in the cytosol. r1615AORYZAE, no gene assigned.
- Diacylglycerol + phosphatidylcholine <-> Triacylglycerol + 1-acylglycerophosphocholine in the cytosol. ry810YCM606, encoded by LRO1 [CAALFM_C100870WA].
- H2O + Triacylglycerol -> fatty acid + 1,2-Diacyl-sn-glycerol in the cytosol. Triacylglycerol acylhydrolase, encoded by LIP10 [CAALFM_C109590CA] or LIP7 [CAALFM_CR09220CA] or LIP5 [CAALFM_C702830CA] or LIP8 [CAALFM_C703300CA] or LIP9 [CAALFM_C702880CA] or LIP4 [CAALFM_C604490WA] or LIP6 [CAALFM_C109600CA] or ATG15 [CAALFM_C601740CA].
- H2O + 1,2-Diacyl-sn-glycerol -> fatty acid + Monoacylglycerol in the cytosol. 1,2-Diacyl-sn-glycerol acylhydrolase, encoded by LIP10 [CAALFM_C109590CA] or LIP7 [CAALFM_CR09220CA] or LIP5 [CAALFM_C702830CA] or LIP8 [CAALFM_C703300CA] or LIP9 [CAALFM_C702880CA] or LIP4 [CAALFM_C604490WA] or LIP6 [CAALFM_C109600CA] or ATG15 [CAALFM_C601740CA].
- acyl-CoA + Monoacylglycerol -> CoA + 1,2-Diacyl-sn-glycerol in the cytosol. Acyl-CoA:2-acylglycerol O-acyltransferase, no gene assigned.
- 2 B00002 + 2 H2O + 2,3-Dehydroacyl-CoA + 3 1,2-Diacyl-sn-glycerol <-> CoA + 3 Triacylglycerol in the cytosol. 2,3-Dehydroacyl-CoA:1,2-diacylglycerol O-acyltransferase, no gene assigned.
- CoA + Triacylglycerol -> acyl-CoA + 1,2-Diacyl-sn-glycerol in the cytosol. rxn06145, no gene assigned.
- acyl-CoA + 1-acylglycerophosphocholine <-> CoA + phosphatidylcholine in the cytosol. Acyl-CoA:1-acyl-sn-glycero-3-phosphocholine O-acyltransferase, no gene assigned.
- H2O + phosphatidylcholine -> fatty acid + 1-acylglycerophosphocholine in the cytosol. phosphatidylcholine 2-acylhydrolase, encoded by CAALFM_C300400CA.
- H2O + phosphatidylcholine <-> Carboxylate + 1-acylglycerophosphocholine in the cytosol. Phosphatidylcholine 2-acylhydrolase, encoded by CAALFM_C300400CA.
- H2O + O-1-Alk-1-enyl-2-acyl-sn-glycero-3-phosphoethanolamine <-> Carboxylate + 1-(1-Alkenyl)-sn-glycero-3-phosphoethanolamine in the cytosol. plasmenylethanolamine 2-acylhydrolase, encoded by CAALFM_C300400CA.
- Carboxylate + sn-glycero-3-phosphocholine <-> H2O + 1-Lysolecithin in the cytosol. 2-Acyl-sn-glycero-3-phosphocholine acylhydrolase, encoded by PLB5 [CAALFM_C108230CA] or SPO1 [CAALFM_C501570CA] or PLB2 [CAALFM_C602000WA] or PLB3 [CAALFM_CR09690CA] or PLB4.5 [CAALFM_C201380WA] or CAALFM_CR08300CA or PLB1 [CAALFM_C601990WA].
- H2O + 1-Lysolecithin -> fatty acid + sn-glycero-3-phosphocholine in the cytosol. 2-Acyl-sn-glycero-3-phosphocholine acylhydrolase, encoded by PLB5 [CAALFM_C108230CA] or SPO1 [CAALFM_C501570CA] or PLB2 [CAALFM_C602000WA] or PLB3 [CAALFM_CR09690CA] or PLB4.5 [CAALFM_C201380WA] or CAALFM_CR08300CA or PLB1 [CAALFM_C601990WA].
- H2O + 1-acylglycerophosphocholine <-> Carboxylate + sn-glycero-3-phosphocholine in the cytosol. r1546AORYZAER07291, encoded by PLB5 [CAALFM_C108230CA] or SPO1 [CAALFM_C501570CA] or PLB2 [CAALFM_C602000WA] or PLB3 [CAALFM_CR09690CA] or PLB4.5 [CAALFM_C201380WA] or CAALFM_CR08300CA or PLB1 [CAALFM_C601990WA].
- H2O + Monocarboxylic acid amide <-> Carboxylate + NH3 in the cytosol. Monocarboxylic acid amide amidohydrolase, encoded by CAALFM_C602660CA or CAALFM_C701670WA or CAALFM_C702920WA.
- H2O + phosphatidylcholine <-> Carboxylate + 1-Lysolecithin in the cytosol. Phosphatidylcholine 1-acylhydrolase, no gene assigned.
- H2O + 3-Acylpyruvate <-> pyruvate + Carboxylate in the cytosol. 3-Acylpyruvate acylhydrolase, no gene assigned.
- NAD(+) + CoA + pyruvate -> NADH + CO2 + acetyl-CoA in the cytosol. r0961YCM606R00209, encoded by LAT1 [CAALFM_C701640WA] and LPD1 [CAALFM_CR07400CA] and PDA1 [CAALFM_C407110CA] and PDB1 [CAALFM_C404150CA] and PDX1 [CAALFM_C113830CA].
- acetyl-CoA + serotonin -> CoA + N-acetyl-serotonin in the cytosol. Acetyl-CoA:aralkylamine N-acetyltransferase, no gene assigned.
- UDP-alpha-D-glucuronate + N-acetyl-serotonin <-> UDP + N-acetyl-serotonin glucuronide in the cytosol. RXN11060MetaCyc, no gene assigned.
- H2O + acetyl-CoA + glyoxylate -> CoA + (S)-malate in the cytosol. r0716YCM606R00472, encoded by MLS1 [CAALFM_C109690WA].
- acetyl-CoA + (R)-carnitine <-> CoA + O-acetylcarnitine in the cytosol. r0252YCM606, no gene assigned.
- CoA + 3-oxoadipyl-CoA <-> acetyl-CoA + succinyl-CoA in the cytosol. R283ANIGERR00829, encoded by POT1-2 [CAALFM_C200780WA] or FOX3 [CAALFM_C301460CA] or POT1 [CAALFM_CR00150CA].
- peptide + acetyl-CoA <-> CoA + Nalpha-Acetylpeptide in the cytosol. r722ANIDULANSR00234, no gene assigned.
- 2 acetyl-CoA -> CoA + acetoacetyl-CoA in the cytosol. r0103YCM606R00238, encoded by POT1-2 [CAALFM_C200780WA] or FOX3 [CAALFM_C301460CA] or POT1 [CAALFM_CR00150CA] or ERG10 [CAALFM_C204310WA].
- H2O + acetyl-CoA + acetoacetyl-CoA -> CoA + (S)-3-hydroxy-3-methylglutaryl-CoA in the cytosol. r0559YCM606R01978, encoded by ERG13 [CAALFM_CR09160CA].
- 2 NADPH + (S)-3-hydroxy-3-methylglutaryl-CoA -> 2 NADP(+) + CoA + (R)-mevalonate in the cytosol. r0558YCM606R02082, encoded by HMG1 [CAALFM_C103780CA].
- H2O + NADP(+) + L-saccharopine <-> NADPH + 2-oxoglutarate + L-lysine in the cytosol. N6-(L-1,3-Dicarboxypropyl)-L-lysine:NADP+ oxidoreductase (L-lysine-forming), no gene assigned.
- 2-oxoglutarate + L-valine <-> L-glutamate + (R)-3-methyl-2-oxobutanoate in the cytosol. r782AORYZAE, encoded by BAT22 [CAALFM_C305590CA] or BAT21 [CAALFM_C204230WA].
- ATP + L-glutamate + 7,8-dihydropteroate -> ADP + phosphate + dihydrofolate in the cytosol. r0346YCM606R02237, encoded by CAALFM_C701280CA or CAALFM_C204380CA.
- NADPH + L-glutamate + L-2-aminoadipate 6-semialdehyde -> H2O + NADP(+) + L-saccharopine in the cytosol. r0989YCM606R02315, encoded by LYS9 [CAALFM_C306590WA].
- NADP(+) + thiomorpholine-3-carboxylate <-> NADPH + 3,4-dehydrothiomorpholine-3-carboxylate in the cytosol. thiomorpholine-3-carboxylate:NADP+ 5,6-oxidoreductase, no gene assigned.
- NAD(+) + thiomorpholine-3-carboxylate <-> NADH + 3,4-dehydrothiomorpholine-3-carboxylate in the cytosol. thiomorpholine-3-carboxylate:NAD+ 5,6-oxidoreductase, no gene assigned.
- NADPH + oxygen + 4-(Methylnitrosamino)-1-(3-pyridyl)-1-butanol <-> H2O + NADP(+) + 1-(Methylnitrosoamino)-4-(3-pyridinyl)-1,4-butanediol in the cytosol. R09424, encoded by (COQ6 [CAALFM_C103550CA] and CAALFM_C501290CA) or (DIT2 [CAALFM_CR04630CA] and DIT1 [CAALFM_CR04640WA]).
- NADP(+) + episterol -> NADPH + 5,7,24(28)-ergostatrienol in the cytosol. rxn07336, encoded by ERG3 [CAALFM_C104770CA].
- NADP(+) + 5,7,24(28)-ergostatrienol -> NADPH + ergosta-5,7,22,24(28)-tetraen-3beta-ol in the cytosol. rxn07337, no gene assigned.
- NADPH + ergosta-5,7,22,24(28)-tetraen-3beta-ol -> NADP(+) + ergosterol in the cytosol. r0244YCM606R05641, no gene assigned.
- NADP(+) + 4,4-dimethylcholesta-8,14,24-trienol[c] -> NADPH + 14-demethyllanosterol in the cytosol. r0231YCM606R05639, encoded by ERG24 [CAALFM_C209400CA].
- 2 NADPH + 2 oxygen + 14-demethyllanosterol -> 2 H2O + 2 NADP(+) + 4alpha-Methylzymosterol-4-carboxylate in the cytosol. r0241YCM606R07509, encoded by ERG25 [CAALFM_CR02370WA].
- 3 H2O + 5 NADP(+) + zymosterol intermediate 1c -> 5 NADPH + 2 CO2 + zymosterol intermediate 2 in the cytosol. r0234YCM606, encoded by ERG26 [CAALFM_C406270CA].
- NADPH + zymosterol intermediate 2 -> NADP(+) + zymosterol in the cytosol. r0237YCM606, encoded by ERG27 [CAALFM_CR01140CA].
- oleoyl-CoA + zymosterol <-> CoA + zymosteryl oleate in the cytosol. ry882YCM606, encoded by ARE2 [CAALFM_C206940CA].
- H2O + zymosteryl oleate -> (9Z)-Octadecenoic acid + zymosterol in the cytosol. ry1123YCM606, encoded by TGL99 [CAALFM_C113510CA] or CAALFM_C200740CA or CAALFM_C300400CA.
- ATP + CoA + (9Z)-Octadecenoic acid <-> diphosphate + AMP + oleoyl-CoA in the cytosol. ry61YCM606, encoded by FAA2-1 [CAALFM_C206070WA] or FAA21 [CAALFM_C302810CA] or FAA2 [CAALFM_C305980CA] or FAA2-3 [CAALFM_C704180WA] or FAA4 [CAALFM_CR10160WA].
- H2O + oleoyl-CoA -> CoA + (9Z)-Octadecenoic acid in the cytosol. ry97YCM606, no gene assigned.
- oleoyl-CoA + lanosterol <-> CoA + lanosteryl oleate in the cytosol. ry878YCM606, encoded by ARE2 [CAALFM_C206940CA].
- H2O + lanosteryl oleate -> (9Z)-Octadecenoic acid + lanosterol in the cytosol. ry1121YCM606, encoded by TGL99 [CAALFM_C113510CA] or CAALFM_C200740CA or CAALFM_C300400CA.
- lanosterol + palmitoleoyl-CoA <-> CoA + lanosteryl palmitoleate in the cytosol. ry879YCM606, encoded by ARE2 [CAALFM_C206940CA].
- H2O + lanosteryl palmitoleate -> lanosterol + palmitoleate in the cytosol. ry1120YCM606, encoded by TGL99 [CAALFM_C113510CA] or CAALFM_C200740CA or CAALFM_C300400CA.
- 3 NADPH + 3 oxygen + lanosterol -> 4 H2O + 3 NADP(+) + formate + 14-demethyllanosterol in the cytosol. r0317YCM606R05640, encoded by ERG11 [CAALFM_C500660CA].
- oxygen + formate -> CO2 + H2O2 in the cytosol. R61ANIGER, no gene assigned.
- 4 H2O + oxygen + 2 4-Imidazolone-5-propanoate <-> 2 formate + 2 NH3 + 2 4-oxoglutaramate in the cytosol. RXN7593MetaCyc, no gene assigned.
- NAD(+) + formate -> NADH + CO2 in the cytosol. r0445YCM606R00519, encoded by CAALFM_C210070WA or FDH1 [CAALFM_CR05170CA] or CAALFM_C503770CA.
- H2O + 4-oxoglutaramate -> 2-oxoglutarate + NH3 in the cytosol. rxn00201, no gene assigned.
- oxygen + 2-oxoglutarate + L-hyoscyamine -> CO2 + succinate + (6S)-hydroxyhyoscyamine in the cytosol. L-Hyoscyamine,2-oxoglytarate:oxygen oxidoreductase ((6S)-hydroxylating), no gene assigned.
- NADH + 2-oxoglutarate -> NAD(+) + 2-hydroxyglutarate in the cytosol. (S)-alpha-hydroxyglutarate dehydrogenase, encoded by SER33 [CAALFM_C112030WA].
- NADH + 11-deoxy-cortisol <-> NAD(+) + 17alpha,21-Dihydroxypregnenolone in the cytosol. 11-Deoxycortisol delta5-delat4-isomerase;; 17alpha,21-Dihydroxypregnenolone:NAD+ 3-oxidoreductase, no gene assigned.
- NAD(+) + L-proline <-> NADH + (S)-1-pyrroline-5-carboxylate in the cytosol. R453ANIGERR01248, encoded by PRO3 [CAALFM_C400240CA].
- 2 H2O + NAD(+) + (S)-1-pyrroline-5-carboxylate -> NADH + L-glutamate in the cytosol. R363ANIGERR00707, encoded by PUT2 [CAALFM_C504880CA].
- L-glutamate + N-acetyl-L-glutamate 5-semialdehyde -> 2-oxoglutarate + N2-acetyl-L-ornithine in the cytosol. r0118YCM606R02283, encoded by ARG8 [CAALFM_C405070CA].
- oxygen + 2-oxoglutarate + eriodictyol -> CO2 + succinate + (+)-taxifolin in the cytosol. flavanone,2-oxoglutarate:oxygen oxidoreductase (3-hydroxylating), no gene assigned.
- NADPH + (+)-taxifolin -> NADP(+) + leucocyanidin in the cytosol. leucocyanidin:NADP+ 4-oxidoreductase, no gene assigned.
- ATP + 2-oxoglutarate + bicarbonate -> ADP + phosphate + Oxalosuccinate in the cytosol. 2-oxoglutarate carboxylase, no gene assigned.
- 2-oxoglutarate + isochorismate <-> CO2 + 2-succinyl-5-enolpyruvyl-6-hydroxy-3-cyclohexene-1-carboxylate in the cytosol. 2-succinyl-5-enolpyruvyl-6-hydroxy-3-cyclohexene-1-carboxylate, no gene assigned.
- 2-oxoglutarate + 3-hydroxy-L-kynurenine <-> L-glutamate + 4-(2-amino-3-hydroxyphenyl)-2,4-dioxobutanoate in the cytosol. 3-Hydroxy-L-kynurenine:2-oxoglutarate aminotransferase, encoded by CAALFM_C202640CA or CAALFM_C202950WA.
- L-glutamate + N2-acetyl-L-ornithine <-> L-ornithine + N-acetyl-L-glutamate in the cytosol. R351ANIGERR02282, encoded by ECM42 [CAALFM_C702150CA].
- L-ornithine + carbamoyl phosphate -> phosphate + L-citrulline in the cytosol. R346ANIGERR01398, encoded by ARG3 [CAALFM_C603230WA].
- L-ornithine <-> D-ornithine in the cytosol. ornithine racemase, no gene assigned.
- H2O + oxygen + D-ornithine -> H2O2 + 2-keto-ornithine + NH3 in the cytosol. D-Ornithine:oxygen oxidoreductase (deaminating), encoded by DAO1 [CAALFM_C103670CA].
- L-ornithine -> CO2 + putrescine in the cytosol. r522ANIDULANSR00670, encoded by SPE1 [CAALFM_C100740CA].
- putrescine + S-adenosylmethioninamine -> 5'-S-methyl-5'-thioadenosine + spermidine in the cytosol. r1001YCM606R01920, encoded by SPE3 [CAALFM_C206960WA].
- spermidine + S-adenosylmethioninamine -> 5'-S-methyl-5'-thioadenosine + spermine in the cytosol. r1002YCM606R02869, encoded by SPE3 [CAALFM_C206960WA].
- ATP + glutathione + spermine <-> ADP + phosphate + Glutathionylspermine in the cytosol. glutathione:spermine ligase (ADP-forming), no gene assigned.
- H2O + oxygen + spermine -> H2O2 + spermidine + 3-aminopropanal in the cytosol. r0937YCM606R09076, encoded by CAALFM_C402040WA or CBP1 [CAALFM_CR09270CA].
- H2O + oxygen + spermidine -> H2O2 + putrescine + 3-aminopropanal in the cytosol. spermidine:oxygen oxidoreductase (3-aminopropanal-forming), encoded by CAALFM_C402040WA or CBP1 [CAALFM_CR09270CA].
- L-ornithine + succinyl-CoA <-> CoA + N2-succinyl-L-ornithine in the cytosol. ornithine succinyltransferase, no gene assigned.
- L-ornithine -> L-proline + NH3 in the cytosol. L-Ornithine ammonia-lyase(cyclizing), no gene assigned.
- FAD + L-proline -> FADH2 + (S)-1-pyrroline-5-carboxylate in the cytosol. r617AORYZAE, no gene assigned.
- delta-Hydroxyarginine <-> H2O + (S)-1-pyrroline-5-carboxylate + aminomethanamidine in the cytosol. R10082KEGGR10082, no gene assigned.
- NADPH + (S)-1-pyrroline-5-carboxylate -> NADP(+) + L-proline in the cytosol. R451ANIGERR01251, encoded by PRO3 [CAALFM_C400240CA].
- L-proline <-> D-proline in the cytosol. r639AORYZAER01255, no gene assigned.
- oxygen + D-proline -> H2O2 + delta-(1)-pyrroline 2-carboxylate in the cytosol. D-Proline:oxygen oxidoreductase, encoded by DAO1 [CAALFM_C103670CA].
- H2O + delta-(1)-pyrroline 2-carboxylate -> 2-keto-ornithine in the cytosol. rxn02326, no gene assigned.
- ATP + transfer RNA + L-proline -> diphosphate + AMP + L-Prolyl-tRNA(Pro) in the cytosol. r652AORYZAE, no gene assigned.
- H2O + N2-acetyl-L-ornithine <-> acetate + L-ornithine in the cytosol. ACETYLORNDEACETRXNMetaCyc, no gene assigned.
- ATP + CoA + acetate -> diphosphate + AMP + acetyl-CoA in the cytosol. r0112YCM606R00235, encoded by ACS1 [CAALFM_C210350CA] or ACS2 [CAALFM_C104290CA].
- acetyl-CoA + geraniol <-> CoA + geranyl acetate in the cytosol. geraniol acetyl CoA acetyltransferase, no gene assigned.
- acetyl-CoA + D-Amino acid <-> CoA + an N-acetyl-D-amino acid in the cytosol. Acetyl-CoA:D-amino-acid N-acetyltransferase, encoded by HPA2 [CAALFM_C600140CA].
- 2 H2O + CoA + 2-[(1R,6S)-1,6-dihydroxycyclohexa-2,4-dien-1-yl]acetyl-coA <-> acetyl-CoA + 3-hydroxyadipyl-CoA in the cytosol. RXN02043MetaCyc, no gene assigned.
- acetyl-CoA + acrylate -> acetate + acryloyl-CoA in the cytosol. rxn03799, no gene assigned.
- H2O + acetylpyruvate <-> pyruvate + acetate in the cytosol. 2,4-dioxopentanoate acetylhydrolase;; Acetylpyruvate acetylhydrolase, no gene assigned.
- pyruvate + L-Kynurenine <-> H2O + L-alanine + kynurenic acid in the cytosol. r2112YCM606R01959, encoded by CAALFM_C114270WA.
- pyruvate + L-serine <-> L-alanine + 3-hydroxypyruvate in the cytosol. r0559iAL1006R00585, no gene assigned.
- ATP + 2 L-alanine <-> ADP + phosphate + D-alanyl-D-alanine in the cytosol. D-AlanineD-Alanine ligase (ADP-forming), no gene assigned.
- ATP + D-alanyl-D-alanine + UDP-N-acetylmuramoyl-L-alanyl-D-glutamyl-L-lysine <-> ADP + phosphate + UDPMurAc(oyl-L-Ala-D-gamma-Glu-L-Lys-D-Ala-D-Ala) in the cytosol. UDP-N-acetylmuramoyl-L-alanyl-D-glutamyl-L-lysine:alanyl-D-alanine, no gene assigned.
- H2O + ala-leu <-> L-leucine + L-alanine in the cytosol. RXN06979MetaCyc, no gene assigned.
- 7 ATP + 4 transfer RNA + 6 L-leucine -> 2 H2O + 8 diphosphate + AMP + 6 L-Leucyl-tRNA in the cytosol. r826AORYZAE, no gene assigned.
- H2O + ala-his <-> L-alanine + L-histidine in the cytosol. RXN06978MetaCyc, no gene assigned.
- H2O + ala-thr <-> L-alanine + L-threonine in the cytosol. RXN06980MetaCyc, no gene assigned.
- ATP + L-threonine <-> ADP + L-threonine O-3-phosphate in the cytosol. ATP:L-threonine O-phosphotransferase, no gene assigned.
- L-threonine O-3-phosphate <-> CO2 + (R)-1-amino-2-propanol O-2-phosphate in the cytosol. L-threonine-O-3-phosphate carboxy-lyase, no gene assigned.
- ATP + 1-amino-propan-2-ol <-> ADP + (R)-1-amino-2-propanol O-2-phosphate in the cytosol. RXN8627MetaCyc, no gene assigned.
- L-threonine -> glycine + acetaldehyde in the cytosol. r1040YCM606R00751, encoded by GLY1 [CAALFM_C110450WA] or CAALFM_CR04880WA.
- glycine + succinyl-CoA -> CoA + CO2 + 5-aminolevulinate in the cytosol. r0081YCM606R00830, encoded by HEM1 [CAALFM_CR02000CA].
- 2 5-aminolevulinate -> 2 H2O + porphobilinogen in the cytosol. r0935YCM606R00036, encoded by HEM2 [CAALFM_C203300WA].
- H2O + 4 porphobilinogen -> hydroxymethylbilane + 4 NH3 in the cytosol. r0557YCM606R00084, encoded by HEM3 [CAALFM_C210360CA].
- hydroxymethylbilane <-> H2O + uroporphyrinogen-I in the cytosol. rxn02265, no gene assigned.
- uroporphyrinogen-I <-> 4 CO2 + coproporphyrinogen I in the cytosol. r860iLC915R04972, encoded by CAALFM_C210860CA.
- hydroxymethylbilane -> H2O + uroporphyrinogen III in the cytosol. r1083YCM606R03165, encoded by HEM4 [CAALFM_C210340WA].
- S-adenosyl-L-methionine + uroporphyrinogen III <-> S-adenosyl-L-homocysteine + precorrin-1 in the cytosol. S-adenosyl-L-methionine:uroporphyrinogen-III C-methyltransferase, encoded by MET1 [CAALFM_C202940WA].
- S-adenosyl-L-methionine + Demethylmenaquinol <-> S-adenosyl-L-homocysteine + Menaquinol in the cytosol. S-adenosyl-L-methione:demethylmenaquinol methyltransferase, no gene assigned.
- S-adenosyl-L-homocysteine + 3-methoxytyramine -> S-adenosyl-L-methionine + dopamine in the cytosol. S-Adenosyl-L-methionine:catechol O-methyltransferase, encoded by CAALFM_C704280CA.
- 2 S-adenosyl-L-methionine + sarcosine -> 2 S-adenosyl-L-homocysteine + glycine betaine in the cytosol. S-adenosyl-L-methionine:sarcosine N-methyltransferase [betaine-forming], no gene assigned.
- S-adenosyl-L-methionine + N-acetyl-N6,N6,O-tridemethylpuromycin <-> S-adenosyl-L-homocysteine + N-acetyl-N6,O-didemethylpuromycin in the cytosol. RXN9450MetaCyc, no gene assigned.
- S-adenosyl-L-methionine + (R)-noradrenaline <-> S-adenosyl-L-homocysteine + (R)-adrenaline in the cytosol. S-Adenosyl-L-methionine:phenylethanolamine N-methyltransferase, no gene assigned.
- S-adenosyl-L-methionine + 3-demethylubiquinol-9 <-> S-adenosyl-L-homocysteine + ubiquinol-9 in the cytosol. N24614614664RXNMetaCyc, encoded by COQ3 [CAALFM_C601840CA].
- S-adenosyl-L-homocysteine + 1-p-Carbamoylmethylphenoxy-3-isopropylamino-2-propanol -> S-adenosyl-L-methionine + 2-Hydroxyestrone in the cytosol. S-adenosyl-L-methionine:2-Hydroxyestrone O-methyltransferase, encoded by CAALFM_C704280CA.
- S-adenosyl-L-methionine + Phosphatidyl-N-dimethylethanolamine -> S-adenosyl-L-homocysteine + phosphatidylcholine in the cytosol. ry366YCM606, encoded by OPI3 [CAALFM_C306570CA] or CHO2 [CAALFM_CR02540WA].
- 2 S-adenosyl-L-methionine + glycine <-> 2 S-adenosyl-L-homocysteine + N,N-dimethylglycine in the cytosol. S-adenosyl-L-methionine:glycine N-methyltransferase [N,N-dimethylglycine-forming], no gene assigned.
- S-adenosyl-L-methionine + tRNA guanine <-> S-adenosyl-L-homocysteine + tRNA containing N7-methylguanine in the cytosol. S-Adenosyl-L-methionine:tRNA guanine N7-methyltransferase;; S-Adenosyl-L-methionine:tRNA (guanine-N7-)-methyltransferase, encoded by CAALFM_C404810CA.
- S-adenosyl-L-methionine + C30 Botryococcene <-> S-adenosyl-L-homocysteine + 3-Methyl-1,2-didehydro-2,3-dihydrobotryococcene in the cytosol. triterpene methyltransferase, no gene assigned.
- S-adenosyl-L-methionine + 6-methoxy-2-all-trans-octaprenyl-1,4-benzoquinone <-> S-adenosyl-L-homocysteine + 3-methyl-6-methoxy-2-octaprenyl-1,4-benzoquinone in the cytosol. r1769AORYZAER04990, encoded by COQ5 [CAALFM_C205470WA].
- S-adenosyl-L-methionine + C30 Botryococcene <-> S-adenosyl-L-homocysteine + 20-Methyl-21,22-didehydro-20,21-dihydrobotryococcene in the cytosol. R10197KEGGR10197, no gene assigned.
- S-adenosyl-L-methionine + glycine <-> S-adenosyl-L-homocysteine + sarcosine in the cytosol. S-Adenosyl-L-methionine:glycine N-methyltransferase, no gene assigned.
- S-adenosyl-L-methionine + demethylmenaquinol-13 <-> S-adenosyl-L-homocysteine + menaquinol-13 in the cytosol. RXN9366MetaCyc, no gene assigned.
- 2 NADPH + oxygen + 3-methyl-6-methoxy-2-octaprenyl-1,4-benzoquinone -> H2O + 2 NADP(+) + 3-demethylubiquinol-8 in the cytosol. 2-Octaprenyl-3-methyl-6-methoxy-1,4-benzoquinone ,NADPH2:oxygen oxidoreductase, encoded by CAALFM_C501290CA.
- S-adenosyl-L-methionine + 3-demethylubiquinol-8 -> S-adenosyl-L-homocysteine + ubiquinone-8 in the cytosol. 3-demethylubiquinone-9 3-o-methyltransferase, encoded by COQ3 [CAALFM_C601840CA].
- H2O + phosphatidylcholine -> choline + phosphatidate in the cytosol. ry966YCM606, encoded by PLD1 [CAALFM_C111590WA].
- choline + O-1-Alk-1-enyl-2-acyl-sn-glycero-3-phosphoethanolamine <-> ethanolamine + Plasmenylcholine in the cytosol. r516iLC915R07386, no gene assigned.
- H2O + O-1-Alk-1-enyl-2-acyl-sn-glycero-3-phosphoethanolamine <-> ethanolamine + 2-Acyl-1-(1-alkenyl)-sn-glycero-3-phosphate in the cytosol. rxn07262, encoded by PLD1 [CAALFM_C111590WA].
- ATP + ethanolamine -> ADP + Ethanolamine phosphate in the cytosol. r0368YCM606R01468, encoded by CAALFM_C701320WA.
- CTP + Ethanolamine phosphate -> diphosphate + CDP-ethanolamine in the cytosol. r0885YCM606R02038, encoded by MUQ1 [CAALFM_C200260CA].
- CMP + O-1-Alk-1-enyl-2-acyl-sn-glycero-3-phosphoethanolamine <-> CDP-ethanolamine + 1-Alkenyl-2-acylglycerol in the cytosol. rxn07261, encoded by CAALFM_C702690CA.
- CDP-ethanolamine + 1-Alkyl-2-acylglycerol <-> CMP + 1-Alkyl-2-acylglycerophosphoethanolamine in the cytosol. CDPethanolamine:1-alkyl-2-acylglycerol ethanolaminephosphotransferase, encoded by CAALFM_C702690CA.
- CDP-ethanolamine + 1,2-Diacyl-sn-glycerol <-> CMP + Phosphatidylethanolamine in the cytosol. r659iLC915R02057, encoded by CAALFM_C702690CA.
- H2O + Phosphatidylethanolamine -> fatty acid + 1-Acyl-sn-glycero-3-phosphoethanolamine in the cytosol. phosphatidylethanolamine 2-acylhydrolase, encoded by CAALFM_C300400CA.
- H2O + 1-Acyl-sn-glycero-3-phosphoethanolamine -> fatty acid + sn-glycero-3-Phosphoethanolamine in the cytosol. 1-Acyl-sn-glycero-3-phosphoethanolamine aldehydohydrolase, encoded by PLB5 [CAALFM_C108230CA] or SPO1 [CAALFM_C501570CA] or PLB2 [CAALFM_C602000WA] or PLB3 [CAALFM_CR09690CA] or PLB4.5 [CAALFM_C201380WA] or CAALFM_CR08300CA or PLB1 [CAALFM_C601990WA].
- H2O + sn-glycero-3-Phosphoethanolamine -> sn-glycerol 3-phosphate + ethanolamine in the cytosol. r751iLC915R01470, encoded by GDE1 [CAALFM_C504510WA].
- sn-glycerol 3-phosphate + Ubiquinone -> Glycerone phosphate + ubiquinol in the cytosol. sn-glycerol 3-phosphate:ubiquinone oxidoreductase, encoded by GUT2 [CAALFM_C406760WA].
- oxygen + L-aspartate + Glycerone phosphate <-> 2 H2O + phosphate + H2O2 + quinolinate in the cytosol. QUINOLINATESYNTHEMULTIRXNMetaCyc, no gene assigned.
- 5-phospho-alpha-D-ribose 1-diphosphate + quinolinate -> CO2 + diphosphate + Nicotinate D-ribonucleotide in the cytosol. r0786YCM606R03348, encoded by CAALFM_C107840WA.
- ATP + Nicotinate D-ribonucleotide -> diphosphate + deamido-NAD(+) in the cytosol. r0785YCM606R03005, encoded by CAALFM_CR00350WA.
- H2O + ATP + L-glutamine + deamido-NAD(+) -> NAD(+) + diphosphate + AMP + L-glutamate in the cytosol. r0768YCM606R00257, encoded by CAALFM_C201530CA.
- H2O + NAD(+) + 3-Carbamoyl-2-phenylpropionaldehyde -> NADH + 3-Carbamoyl-2-phenylpropionic acid in the cytosol. 3-carbamoyl-2-phenylpropionaldehyde:NAD+ oxidoreductase, encoded by CAALFM_CR04870CA.
- NAD(+) + D-carnitine <-> NADH + 3-dehydrocarnitine in the cytosol. (S)-Carnitine:NAD+ oxidoreductase, no gene assigned.
- 3-dehydrocarnitine <-> CO2 + trimethylaminoacetone in the cytosol. RXN5881MetaCyc, no gene assigned.
- NAD(+) + (r)-3-hydroxydocosanoyl-coa -> NADH + 3-oxodocosanoyl-CoA in the cytosol. ry137YCM606, no gene assigned.
- NADPH + 3-oxodocosanoyl-CoA -> NADP(+) + (r)-3-hydroxydocosanoyl-coa in the cytosol. ry27YCM606, no gene assigned.
- H2O + trans-docos-2-enoyl-coa <-> (r)-3-hydroxydocosanoyl-coa in the cytosol. ry120YCM606, no gene assigned.
- CoA + 3-oxodocosanoyl-CoA -> acetyl-CoA + Eicosanoyl-CoA in the cytosol. ry149YCM606, encoded by POT1-2 [CAALFM_C200780WA] or FOX3 [CAALFM_C301460CA] or POT1 [CAALFM_CR00150CA].
- acetyl-CoA + 4-coumaryl alcohol <-> CoA + coumaryl acetate in the cytosol. p-coumaryl alcohol acetyltransferase, no gene assigned.
- acetyl-CoA + D-phenylalanine <-> CoA + N-Acetyl-D-phenylalanine in the cytosol. Acetyl-CoA:D-amino-acid N-acetyltransferase, encoded by HPA2 [CAALFM_C600140CA].
- H2O + acetyl-CoA + (R)-3-methyl-2-oxobutanoate -> CoA + 2-isopropylmalate in the cytosol. r0024YCM606R01213, encoded by LEU4 [CAALFM_C100170WA] or LEU42 [CAALFM_C209750WA].
- H2O + 2-isopropylmaleate <-> 2-isopropylmalate in the cytosol. r0023YCM606R03968, encoded by LEU1 [CAALFM_CR00360CA].
- acetyl-CoA + L-serine -> CoA + O-acetyl-L-serine in the cytosol. r0992YCM606R00586, no gene assigned.
- H2S + O-acetyl-L-serine -> acetate + L-cysteine in the cytosol. r0312YCM606R00897, encoded by MET15 [CAALFM_C400200CA] or CAALFM_C602960WA or CAALFM_C704210CA.
- H2O + N-Acetyl-D-glucosaminylphosphatidylinositol <-> acetate + 6-(alpha-D-glucosaminyl)-1-phosphatidyl-1D-myo-inositol in the cytosol. r0518YCM606R03482, encoded by CAALFM_C110320WA.
- O-acetyl-L-homoserine + selenocysteine <-> acetate + L-selenocystathionine in the cytosol. O-Acetylhomoserine succinate-lyase (adding cysteine), encoded by STR2 [CAALFM_C103760CA] or CAALFM_CR09010CA.
- selenocysteine + O-Phosphorylhomoserine <-> phosphate + L-selenocystathionine in the cytosol. O-Phosphorylhomoserine succinate-lyase (adding cysteine), encoded by STR2 [CAALFM_C103760CA] or CAALFM_CR09010CA.
- H2O + L-selenocystathionine -> pyruvate + NH3 + selenohomocysteine in the cytosol. Selenocystathionine L-homocysteine-lyase (deaminating), encoded by CAALFM_C200390CA.
- 2 pyruvate -> CO2 + 2-Acetolactate in the cytosol. r0097YCM606R00006, encoded by ILV2 [CAALFM_C302320WA].
- 2-Acetolactate -> 3-hydroxy-3-methyl-2-oxobutanoate in the cytosol. r83iLC915R05071, encoded by ILV5 [CAALFM_C600870CA].
- NADPH + 3-hydroxy-3-methyl-2-oxobutanoate -> NADP(+) + (R)-2,3-dihydroxy-3-methylbutanoate in the cytosol. r80iLC915R04440, encoded by ILV5 [CAALFM_C600870CA].
- (R)-2,3-dihydroxy-3-methylbutanoate -> H2O + (R)-3-methyl-2-oxobutanoate in the cytosol. r0352YCM606R04441, encoded by ILV3 [CAALFM_C505410CA].
- NAD(+) + CoA + (R)-3-methyl-2-oxobutanoate -> NADH + CO2 + isobutyryl-CoA in the cytosol. r803AORYZAE, encoded by LPD1 [CAALFM_CR07400CA].
- FAD + isobutyryl-CoA -> FADH2 + 2-Methylprop-2-enoyl-CoA in the cytosol. r0669iAL1006R02661, encoded by CAALFM_CR08920WA.
- H2O + 2-Methylprop-2-enoyl-CoA <-> (S)-3-Hydroxyisobutyryl-CoA in the cytosol. r906iLC915R04224, no gene assigned.
- H2O + (S)-3-Hydroxyisobutyryl-CoA -> CoA + (S)-3-Hydroxyisobutyrate in the cytosol. r698iLC915R05064, encoded by EHD3 [CAALFM_C103320CA].
- H2O + (S)-3-Hydroxyisobutyryl-CoA -> CoA + 3-hydroxy-2-methylpropanoate in the cytosol. r0680iAL1006R03352, encoded by EHD3 [CAALFM_C103320CA].
- (R)-3-methyl-2-oxobutanoate -> CO2 + isobutyraldehyde in the cytosol. r0062YCM606, encoded by PDC11 [CAALFM_C406570CA] or ARO10 [CAALFM_CR06860CA].
- NADH + isobutyraldehyde -> NAD(+) + isobutanol in the cytosol. r0182YCM606, encoded by FDH3 [CAALFM_CR10250CA] or ADH2 [CAALFM_C108330CA] or IFE1 [CAALFM_C104750WA] or IFE2 [CAALFM_CR05340CA] or FOX2 [CAALFM_C300810CA] or CAALFM_C401510WA.
- NADH + oxygen + 3-hydroxy-trans-cinnamate <-> H2O + NAD(+) + (2E)-3-(2,3-Dihydroxyphenyl)prop-2-enoate in the cytosol. 3-hydroxycinnamate hydroxylase, no gene assigned.
- H2O + NAD(+) + 2-Propyn-1-al -> NADH + Acetylenecarboxylic acid in the cytosol. 2-Propyn-1-al:NAD+ oxidoreductase, encoded by CAALFM_C100410CA or ALD5 [CAALFM_C202970CA] or CAALFM_C702010CA.
- Acetylenecarboxylic acid + PQQH2 <-> H2O + 4,5-dioxo-4,5-dihydro-1H-pyrrolo[2,3-f]quinoline-2,7,9-tricarboxylate + 2-Propyn-1-al in the cytosol. rxn02520, no gene assigned.
- H2O + NAD(+) + IMP -> NADH + Xanthosine 5'-phosphate in the cytosol. r0565YCM606R01130, encoded by IMH3 [CAALFM_C206390CA].